# Neurodevelopmental disorder with glutamatergic synapse dysfunction
KEGG disease H02705
Category: Nervous system disease

Glutamate is the major excitatory neurotransmitter in the central nervous system (CNS) and mediates its actions via activation of both ionotropic and metabotropic receptor families. Recent studies have shown that rare mutations in glutamate receptors and synaptic scaffold proteins are associated with neurodevelopmental disorders.

Genes
(NEDLIB) GRIA2 (glutamate ionotropic receptor AMPA type subunit 2)
(NEDSGA) GRIA4 (glutamate ionotropic receptor AMPA type subunit 4)
(NDHMSD/NDHMSR) GRIN1 (glutamate ionotropic receptor NMDA type subunit 1)
(NEDSHBA) GRM7 (glutamate metabotropic receptor 7)
(NEDHISB) GNAI1 (G protein subunit alpha i1)
(NEDHYDF) GNB2 (G protein subunit beta 2)

Pathways
Glutamatergic synapse (hsa04724)
Calcium signaling pathway (hsa04020)

Subgroups
NED with language impairment and behavioral abnormalities (NEDLIB)
NED with or without seizures and gait abnormalities (NEDSGA)
NED with or without hyperkinetic movements and seizures (NDHMSD/NDHMSR)
NED with seizures, hypotonia, and brain abnormalities (NEDSHBA)
NED with hypotonia, impaired speech, and behavioral abnormalities (NEDHISB)
NED with hypotonia and dysmorphic facies (NEDHYDF)

Classification
Human diseases in ICD-11 classification > 06 Mental, behavioural or neurodevelopmental disorders > Neurodevelopmental disorders > 6A0Y  Other specified neurodevelopmental disorders

Cross-references
ICD-11: 6A0Y
OMIM: 619854

References
Moretto E et al. Glutamatergic synapses in neurodevelopmental disorders. Prog Neuropsychopharmacol Biol Psychiatry 84:328-342 (2018) doi:10.1016/j.pnpbp.2017.09.014
Kew JN and Kemp JA. Ionotropic and metabotropic glutamate receptor structure and pharmacology. Psychopharmacology (Berl) 179:4-29 (2005) doi:10.1007/s00213-005-2200-z
Salpietro V et al. AMPA receptor GluA2 subunit defects are a cause of neurodevelopmental disorders. Nat Commun 10:3094 (2019) PMID:31300657 [NEDLIB]
Martin S et al. De Novo Variants in GRIA4 Lead to Intellectual Disability with or without Seizures and Gait Abnormalities. Am J Hum Genet 101:1013-1020 (2017) PMID:29220673 [NEDSGA]
Chen W et al. GRIN1 mutation associated with intellectual disability alters NMDA receptor trafficking and function. J Hum Genet 62:589-597 (2017) PMID:28228639 [NDHMSD]
Lemke JR et al. Delineating the GRIN1 phenotypic spectrum: A distinct genetic NMDA receptor encephalopathy. Neurology 86:2171-8 (2016) PMID:27164704 [NDHMSR]
Song JM et al. Pathogenic GRM7 Mutations Associated with Neurodevelopmental Disorders Impair Axon Outgrowth and Presynaptic Terminal Development. J Neurosci 41:2344-2359 (2021) PMID:33500274 [NEDSHBA]
Muir AM et al. Variants in GNAI1 cause a syndrome associated with variable features including developmental delay, seizures, and hypotonia. Genet Med 23:881-887 (2021) PMID:33473207 [NEDHISB]
Fukuda T et al. Exome reports A de novo GNB2 variant associated with global developmental delay, intellectual disability, and dysmorphic features. Eur J Med Genet 63:103804 (2020) PMID:31698099 [NEDHYDF]
